MNXR197688: R06152

Reaction: raffinose + alpha-D-galactose = stachyose + H2O
Mass and charge balanced.
Compounds:
- raffinose (MNXM1108339; chebi:16634), C18H32O16, charge 0, SMILES OC[C@H]1O[C@H](OC[C@H]2O[C@H](O[C@]3(CO)O[C@H](CO)[C@@H](O)[C@@H]3O)[C@H](O)[C@@H](O)[C@@H]2O)[C@H](O)[C@@H](O)[C@H]1O
- alpha-D-galactose (MNXM1364486; chebi:28061), C6H12O6, charge 0, SMILES OC[C@H]1O[C@H](O)[C@H](O)[C@@H](O)[C@H]1O
- stachyose (MNXM729340; chebi:17164), C24H42O21, charge 0, SMILES OC[C@H]1O[C@H](OC[C@H]2O[C@H](OC[C@H]3O[C@H](O[C@]4(CO)O[C@H](CO)[C@@H](O)[C@@H]4O)[C@H](O)[C@@H](O)[C@@H]3O)[C@H](O)[C@@H](O)[C@H]2O)[C@H](O)[C@@H](O)[C@H]1O
- H2O (WATER; mnx:WATER), H2O, charge 0, SMILES [H]O[H]
EC numbers: 3.2.1.22 (alpha-galactosidase)

The same reaction in each source database:
- MetaCyc RXN-11501: stachyose + H2O => raffinose + alpha-D-galactopyranose
- ModelSEED rxn15418 (R06152): H2O + Stachyose = Melitose + alpha-D-Galactose
- ModelSEED rxn38341 (RXN-11501.d): H2O + Stachyose = Melitose + alpha-D-Galactose
- VMH STYSGH: Water + Stachyose => D-Galactose + Raffinose
